Methyl isobutyl ketone
KEGG compound C19263
Also called: 4-Methylpentan-2-one

Properties:
  Formula: C6H12O
  Exact mass: 100.0888
  Mol weight: 100.16

Classification:
  Lipids > FA  Fatty acyls > FA12 Oxygenated hydrocarbons

Comment:
  Same as: D04989

Cross-references:
  CAS: 108-10-1
  PubChem: 124489935
  ChEBI: 82344
  LIPIDMAPS: LMFA12000033
